Organism: Bacillus subtilis subsp. subtilis str. 168
Source: Abasy Atlas

Activated targets (20):
- yocH (BSU19210), cell wall-binding protein YocH: weak evidence
- lytE (BSU09420), peptidoglycan endopeptidase LytE: weak evidence
- rsgI (BSU13460), anti-sigma-I factor RsgI: weak evidence
- tagD (BSU35740), glycerol-3-phosphate cytidylyltransferase: weak evidence
- tagE (BSU35730), poly(glycerol-phosphate) alpha-glucosyltransferase: weak evidence
- sigI (BSU13450), RNA polymerase sigma factor SigI: weak evidence
- ykvT (BSU13820), hypothetical protein: weak evidence
- mreBH (BSU14470), rod-share determining protein MreBH: weak evidence
- ykpC (BSU14460), hypothetical protein: weak evidence
- ydjM (BSU06250), hypothetical protein: weak evidence
- ydjN (BSU06260), hypothetical protein: weak evidence
- ftsA (BSU15280), cell division protein FtsA: weak evidence
- cwlO (BSU34800), peptidoglycan DL-endopeptidase CwlO: weak evidence
- ftsZ (BSU15290), cell division protein FtsZ: weak evidence
- tagF (BSU35720), CDP-glycerol:poly: weak evidence
- tagG (BSU35710), teichoic acid translocation permease protein TagG: weak evidence
- tagA (BSU35750), N-acetylmannosaminyltransferase: weak evidence
- tagB (BSU35760), CDP-glycerol:glycerophosphate glycerophosphotransferase: weak evidence
- ykzS (BSU13819), hypothetical protein: weak evidence
- tagH (BSU35700), teichoic acids export ATP-binding protein TagH: weak evidence

Repressed targets (5):
- wapI (BSU39220), antitoxin of WapA tRNase: weak evidence
- ywaC (BSU38480), GTP pyrophosphokinase YwaC: weak evidence
- pdaC (BSU12100), N-acetylmuramic acid deacetylase: weak evidence
- wapA (BSU39230), wall-associated protein: weak evidence
- yoeB (BSU18380), inhibitor of DL-endopeptidases involved in cell-separation: weak evidence

Regulon: yycF regulon
Regulator gene: BSU40410, two-component response regulator [YycF]
